MNXR120199: reaction in the MetaNetX namespace

Reaction: GDP-2-acetamido-2-deoxy-beta-mannuronate (MNXM1100755) + 2,3-diacetamido-2,3-dideoxy-beta-D-uronateglucosyl-(1->3)-N-acetyl-alpha-D-glucosaminyl-(C55 omega-saturated dolichyl phosphate) (MNXM729051) = GDP (MNXM1103285) + 2-acetamido-2-deoxy-beta-uronatemannosyl-(beta1->4)-2,3-diacetamido-2,3-dideoxy-beta-D-uronateglucosyl-(1->3)-N-acetyl-alpha-D-glucosaminyl-(C55 omega-saturated dolichyl phosphate) (MNXM147717) + H(+) (MNXM1)
Mass and charge balanced.
Compounds:
- GDP-2-acetamido-2-deoxy-beta-mannuronate (MNXM1100755; metacycM:CPD-17863), C18H23N6O17P2, charge -3, SMILES CC(=O)N[C@@H]1[C@@H](OP(=O)([O-])OP(=O)([O-])OC[C@H]2O[C@@H](N3C=NC4=C3N=C(N)NC4=O)[C@H](O)[C@@H]2O)O[C@H](C(=O)[O-])[C@@H](O)[C@@H]1O
- 2,3-diacetamido-2,3-dideoxy-beta-D-uronateglucosyl-(1->3)-N-acetyl-alpha-D-glucosaminyl-(C55 omega-saturated dolichyl phosphate) (MNXM729051; metacycM:CPD-17860), C73H120N3O15P, charge -2, SMILES CC(=O)N[C@H]1[C@H](O[C@H]2[C@H](O)[C@@H](CO)O[C@H](OP(=O)([O-])OCCC(C)CC/C=C(/C)CC/C=C(/C)CC/C=C(/C)CC/C=C(/C)CC/C=C(/C)CC/C=C(/C)CC/C=C(/C)CC/C=C(\C)CC/C=C(\C)CCCC(C)C)[C@@H]2NC(C)=O)O[C@H](C(=O)[O-])[C@@H](O)[C@@H]1NC(C)=O
- GDP (MNXM1103285; chebi:58189), C10H12N5O11P2, charge -3, SMILES NC1=NC2=C(N=CN2[C@@H]2O[C@H](COP(=O)([O-])OP(=O)([O-])[O-])[C@@H](O)[C@H]2O)C(=O)N1
- 2-acetamido-2-deoxy-beta-uronatemannosyl-(beta1->4)-2,3-diacetamido-2,3-dideoxy-beta-D-uronateglucosyl-(1->3)-N-acetyl-alpha-D-glucosaminyl-(C55 omega-saturated dolichyl phosphate) (MNXM147717; metacycM:CPD-17864), C81H130N4O21P, charge -3, SMILES CC(=O)N[C@@H]1[C@@H](NC(C)=O)[C@H](O[C@H]2[C@H](O)[C@@H](CO)O[C@H](OP(=O)([O-])OCCC(C)CC/C=C(/C)CC/C=C(/C)CC/C=C(/C)CC/C=C(/C)CC/C=C(/C)CC/C=C(/C)CC/C=C(/C)CC/C=C(\C)CC/C=C(\C)CCCC(C)C)[C@@H]2NC(C)=O)O[C@H](C(=O)[O-])[C@H]1O[C@@H]1O[C@H](C(=O)[O-])[C@@H](O)[C@H](O)[C@H]1NC(C)=O
- H(+) (MNXM1; mnx:PROTON), H, charge 1, SMILES [H+]
EC numbers: 2.4.1

The same reaction in each source database:
- MetaCyc RXN-16571: GDP-2-acetamido-2-deoxy-beta-mannuronate + 2,3-diacetamido-2,3-dideoxy-beta-D-uronateglucosyl-(1->3)-N-acetyl-alpha-D-glucosaminyl-(C55 omega-saturated dolichyl phosphate) => 2-acetamido-2-deoxy-beta-uronatemannosyl-(beta1->4)-2,3-diacetamido-2,3-dideoxy-beta-D-uronateglucosyl-(1->3)-N-acetyl-alpha-D-glucosaminyl-(C55 omega-saturated dolichyl phosphate) + GDP + H+
- ModelSEED rxn45675: GDP-2-acetamido-2-deoxy-beta-mannuronate + 2,3-diacetamido-2,3-dideoxy-beta-D-uronateglucosyl-(1->3)-N-acetyl-alpha-D-glucosaminyl-(C55 omega-saturated dolichyl phosphate) = GDP + 2-acetamido-2-deoxy-beta-uronatemannosyl-(beta1->4)-2,3-diacetamido-2,3-dideoxy-beta-D-uronateglucosyl-(1->3)-N-acetyl-alpha-D-glucosaminyl-(C55 omega-saturated dolichyl phosphate)
